Inpp5d: innate immunity interactions
Curated in InnateDB. Organism: Mus musculus.

CSF3R physically interacts with Inpp5d (physical interaction). affinity chromatography technology, pro-B cell, peripheral blood, PMID 15470047
Cd22 interacts with Inpp5d (physical association). anti bait coimmunoprecipitation, B cell, spleen, PMID 10748054
Complex of 3 interactors (physical association). anti tag coimmunoprecipitation, B cell, B-cell lymphoma cell, PMID 23509253
Complex of 3 interactors (physical association). coimmunoprecipitation, lymphocyte, bone marrow cell line, PMID 11160325
Complex of 5 interactors (physical association). anti bait coimmunoprecipitation, B cell, spleen, PMID 10748054
Inpp5d physically interacts with Csf3r (physical interaction). far western blotting, pro-B cell, peripheral blood, PMID 15470047
Inpp5d physically interacts with Pik3r1 (physical interaction). coimmunoprecipitation, pro-B cell, peripheral blood, PMID 9918857
Shc1 physically interacts with Inpp5d (physical interaction). coimmunoprecipitation, pro-B cell, peripheral blood, PMID 15470047; coimmunoprecipitation, PMID 10891441; far western blotting, PMID 8723348